Target: CARD14
Organism: Homo sapiens
Identifier: Q9BXL6
Protein name: Caspase recruitment domain-containing protein 14

Regulation collected from pathway and interaction resources:
MAPK1 (Mitogen-activated protein kinase 1) activates CARD14 [CA1, Cui2007, Wang; PMID 9155017, 9155018]
MAPK14 (Mitogen-activated protein kinase 14) activates CARD14 [CA1, Cui2007, Wang; PMID 9155017, 9155018]
Binding partners, no direction known: BCL10 [HPRD, Lit-BM-17; PMID 11278692]; EIF4G2 [CA1, Cui2007, Wang; PMID 9878069]; PRPF31 [HuRI, IntAct; PMID 32296183]; TRIP13 [HPRD, SPIKE; PMID 16189514]

Intercellular roles and location: intracellular